GPR37: pathway-derived functional interactions
Reactome functional interaction network. Organism: Homo sapiens.

GPR37 is acted on by [catalysis] PSMA3, PSMA5, PSMA6, PSMB10, STUB1.
GPR37 is acted on by [expression control] HDAC2.
GPR37 is functionally linked, without direction, to [same complex, shared input] DKFZP586L2318, GNAI1, GNAI2, GNAI3, GNAT3, GNB1, GNG2, PARK2, PRKN, PSAP, UBE2G1.
GPR37 is inhibited by (-) [inhibition] GPSM1, GPSM3, HSPA1B, HSPA1L, HSPA2, HSPA5, HSPA6, HSPA8, HSPA9.